# Osteocytes
Organism: Homo sapiens
Source: PanglaoDB, cell type

Members (5):
- EFNB2, FGF23, PDPN, PFN1, SOST